Candidate Homo sapiens genes, from OCR of the figure and alias matching: TNFRSF11B, TNFSF11, TNF, DKK1

Caption: Cell types and factors regulating bone in rheumatic disease. Resorption: The inflamed synovium/pannus produces several inflammatory mediators that enhance osteoclastogenesis and inhibit osteoblast maturation in the joint, leading to the development and persistence of articular bone erosions. These mediators promote the differentiation of osteoclast precursors to mature osteoclasts, in part by the upregulation of receptor activator of NF-κB ligand (RANKL). Anti-citrullinated protein antibodies (ACPAs) can also promote osteoclastogenesis by binding to macrophages and/or osteoclast precursor cells and inducing TNF production, thus enhancing cellular expansion and differentiation. Formation: Bone formation occurs through the action of mature osteoblasts that produce organic bone matrix and orchestrate bone mineralization. These derive from mesenchymal precursors, whose differentiation is inhibited by antagonists of the Wnt signaling pathway, including Dickkopf (DKK) and secreted frizzled-related protein (SFRP) family members, and sclerostin, derived from osteocytes embedded in bone matrix. Inflammatory mediators also induce the production of RANKL, and inhibit the production of osteoprotegerin (OPG) by stromal cells/ osteoblasts. Furthermore, microRNAs can regulate these processes at several levels
Paper: Bone as a Target Organ in Rheumatic Disease: Impact on Osteoclasts and Osteoblasts. Rebecca Baum, et al. Clin Rev Allergy Immunol. ;51(1):1-15. PMC4809775, Fig. 2
Pathway figure: Cell types and factors regulating bone in rheumatic disease
